Organism: Cellvibrio japonicus (strain Ueda107) (Pseudomonas fluorescens subsp. cellulosa)

Member: 7-cyano-7-deazaguanine synthase, gene queC (CJA_2835), UniProt B3PC22, EC 6.3.4.20
  7-carboxy-7-carbaguanine + NH4(+) + 2 ATP => 7-cyano-7-carbaguanine + 2 AMP + 2 diphosphate + 2 H(+) [RHEA:27982]
  7-carboxy-7-carbaguanine + ATP + H(+) => 7-carboxyadenylyl-7-carbaguanine + diphosphate [RHEA:85175]
  7-carboxyadenylyl-7-carbaguanine + NH4(+) => 7-amido-7-carbaguanine + AMP + 2 H(+) [RHEA:85179]
  7-amido-7-carbaguanine + ATP => 7-iminomethyladenylyl-7-carbaguanine + diphosphate [RHEA:85183]
  7-iminomethyladenylyl-7-carbaguanine => 7-cyano-7-carbaguanine + AMP + H(+) [RHEA:85187]
  Cofactors: Zn(2+)
  Function: Catalyzes the ATP-dependent conversion of 7-carboxy-7-deazaguanine (CDG) to 7-cyano-7-deazaguanine (preQ(0)).
  Evidence for the pathway: by sequence model

Pathway: 7-cyano-7-deazaguanine biosynthesis (purine metabolism) in Cellvibrio japonicus (strain Ueda107) (Pseudomonas fluorescens subsp. cellulosa).
